Left side:
- cyclohexylamine [cyclohexylammonium]: CHEBI:42939; formula C6H14N, charge 1; SMILES [NH3+]C1CCCCC1
- NAD(+) [NAD(1−)]: CHEBI:57540; formula C21H26N7O14P2, charge -1; SMILES NC(=O)c1ccc[n+]([C@@H]2O[C@H](COP(=O)([O-])OP(=O)([O-])OC[C@H]3O[C@@H](n4cnc5c(N)ncnc54)[C@H](O)[C@@H]3O)[C@@H](O)[C@H]2O)c1
- H2O [water]: CHEBI:15377; formula H2O, charge 0; SMILES O
Right side:
- cyclohexanone: CHEBI:17854; formula C6H10O, charge 0; SMILES O=C1CCCCC1
- NH4(+) [ammonium]: CHEBI:28938; formula H4N, charge 1; SMILES [NH4+]
- NADH [NADH(2−)]: CHEBI:57945; formula C21H27N7O14P2, charge -2; SMILES NC(=O)C1=CN([C@@H]2O[C@H](COP(=O)([O-])OP(=O)([O-])OC[C@H]3O[C@@H](n4cnc5c(N)ncnc54)[C@H](O)[C@@H]3O)[C@@H](O)[C@H]2O)C=CC1
- H(+) [hydron]: CHEBI:15378; formula H, charge 1; SMILES [H+]
Reaction SMILES (left to right): [NH3+]C1CCCCC1.NC(=O)C1=CC=C[N+]([C@@H]2O[C@H](COP(=O)([O-])OP(=O)([O-])OC[C@H]3O[C@@H](N4C=NC5=C4N=CN=C5N)[C@H](O)[C@@H]3O)[C@@H](O)[C@H]2O)=C1.[H]O[H]>>O=C1CCCCC1.[H][N+]([H])([H])[H].NC(=O)C1=CN([C@@H]2O[C@H](COP(=O)([O-])OP(=O)([O-])OC[C@H]3O[C@@H](N4C=NC5=C4N=CN=C5N)[C@H](O)[C@@H]3O)[C@@H](O)[C@H]2O)C=CC1.[H+]
Status: approved, chemically balanced.

These participants make up RHEA:75927: cyclohexylamine + NAD(+) + H2O = cyclohexanone + NH4(+) + NADH + H(+)
Cross-references: MetaCyc RXN-22960
Comment: Published in: Lee, S., Jeon, H., Giri, P., Lee, U.J., Jung, H., Lim, S., Sarak, S., Khobragade, T.P., Kim, B.G. and Yun, H. The reductive amination of carbonyl compounds using native amine dehydrogenase from Laribacter hongkongensis. Biotechnol. Bioprocess Eng. 26 (2021) 384–391. DOI:10.1007/s12257-021-0113-2 Mayol, O., Bastard, K., Beloti, L., Frese, A., Turkenburg, J.P., Petit, J.L., Mariage, A., Debard, A., Pellouin, V., Perret, A., de Berardinis, V., Zaparucha, A., Grogan, G. and Vergne-Vaxelaire, C. A family of native amine dehydrogenases for the asymmetric reductive amination of ketones. Nature Catalysis 2 (2019) 324–333. DOI:10.1038/s41929-019-0249-z
Specific form of: a secondary alkyl amine + NAD(+) + H2O = a ketone + NH4(+) + NADH + H(+) (RHEA:74175)
